Category: EPS8
Organism: Homo sapiens
Source: UniProt family, family

Members (4):
1. EPS8, EPS8L1, EPS8L2, EPS8L3